L-homocysteine biosynthesis in Coxiella burnetii (strain Dugway 5J108-111)

Class: Amino-acid biosynthesis

Sub-pathway: L-homocysteine from S-adenosyl-L-homocysteine
Step 1 of 1: Adenosylhomocysteinase, gene ahcY (CBUD_2132), UniProt A9KD88, EC 3.13.2.1
  S-adenosyl-L-homocysteine + H2O = L-homocysteine + adenosine [RHEA:21708]
  Cofactors: NAD(+)
  Location: Cytoplasm
  Evidence for the pathway: by sequence model
